Gibberellin A29 (cpd03636) in ModelSEED biochemistry

formula C19H23O6, charge -1, mass 347.0; SMILES C=C1C[C@]23C[C@@]1(O)CC[C@H]2[C@@]12C[C@H](O)C[C@](C)(C(=O)O1)[C@H]2[C@@H]3C(=O)[O-]; InChIKey BKBYHSYZKIAJDA-LPEMZMRWSA-M

Synonyms: GA29

KEGG C06096; MetaCyc CPD-236

Formed in:
- O2 + 2-Oxoglutarate + Gibberellin 20 => CO2 + Succinate + Gibberellin A29 (rxn02699, EC 1.14.11.-, 1.14.11.13)
- 65 O2 + 84 2-Oxoglutarate + 65 Gibberellin 20 => 65 CO2 + 65 Succinate + 70 Gibberellin A29 (rxn31440)
Consumed in:
- Gibberellin A29 <=> 3 H+ + Gibberellin A29-catabolite (rxn04217, EC 1.14.11.13)
- O2 + 2-Oxoglutarate + Gibberellin A29 => H2O + CO2 + Succinate + H+ + Gibberellin A29-catabolite (rxn21782, EC 1.14.11.-)
- O2 + 2-Oxoglutarate + Gibberellin A29 => CO2 + Succinate + Gibberellin A29-catabolite (rxn30776)